RFX1 (SGD:S000004166)
Organism: Saccharomyces cerevisiae S288C
Type: Gene Ontology causal activity model

Annotated activities:
- RFX1 has RNA polymerase II cis-regulatory region sequence-specific DNA binding [PMID 9741624]
- RFX1 acts in positive regulation of transcription by RNA polymerase II [PMID 16107689]
- RFX1 acts in negative regulation of transcription by RNA polymerase II [PMID 16835445]
- RFX1 has sequence-specific DNA binding [PMID 19111667]
Other statements:
- RFX1 (located in cytoplasm) [PMID 11914276]
- RFX1 (located in nucleus) [PMID 14562095]